Possible Homo sapiens genes, matched automatically to the figure's text: CD44, KRAS, GPX4

Paper: PMC12491713
Pathway figure: Induction of ferroptosis through the photocatalytic activation of A6-FS/BiVO4 DMSNs and cascadic control of antioxidant pathway (GPX4/xCT axis) for target therapy of KRAS mutant colorectal cancer
